Regulon: NrdR regulon
Organism: Arthrobacter sp. FB24
Source: RegPrecise 3
Regulator type: Transcription factor
Regulation mode: repressor
Size: 5 genes in 2 operons
Method: comparative genomics reconstruction; positions are relative to the first gene's start codon
Biological process: Deoxyribonucleotide biosynthesis
Effector: Deoxyribonucleotides
Regulator family: NrdR
Regulator locus tag: Arth_1586
Regulog: NrdR - Micrococcineae

Regulated operons:
Operon nrdR
  Sites: CCACTACATGTAGTAA at -136 (score 4.9); CAGCTACATGTAGTCG at -104 (score 3.7)
  nrdR (Arth_1586): Ribonucleotide reductase transcriptional regulator NrdR
Operon nrdH-nrdI-nrdE-nrdF
  Sites: ATACATCATCTTGGGG at -173 (score 4.1); GCACTACATGTAGTAT at -141 (score 4.9)
  nrdH (Arth_2358): Glutaredoxin-like protein NrdH, required for reduction of Ribonucleotide reductase class Ib
  nrdI (Arth_2357): Ribonucleotide reduction protein NrdI
  nrdE (Arth_2356): Ribonucleotide reductase of class Ib (aerobic), alpha subunit (EC 1.17.4.1)
  nrdF (Arth_2355): Ribonucleotide reductase of class Ib (aerobic), beta subunit (EC 1.17.4.1)
